Ortholog: dibenzofuran dioxygenase subunit beta
KEGG ortholog K22716
Symbol: dxnA2
EC: 1.14.12.-

Reactions catalysed:
  Dibenzofuran + Oxygen + NADH + H+ <=> 2,2',3-Trihydroxybiphenyl + NAD+ (R05434)
  Dibenzo-p-dioxin + Oxygen + NADH + H+ <=> 2,2',3-Trihydroxydiphenylether + NAD+ (R05439)

Pathways:
  Dioxin degradation (map00621)
  Metabolic pathways (map01100)
  Microbial metabolism in diverse environments (map01120)
  Degradation of aromatic compounds (map01220)

Cross-references:
  GO: 0018610

References:
  Armengaud J et al. A functional 4-hydroxysalicylate/hydroxyquinol degradative pathway gene cluster is linked to the initial dibenzo-p-dioxin pathway genes in Sphingomonas sp. strain RW1. J Bacteriol 181:3452-61 (1999) doi:10.1128/JB.181.11.3452-3461.1999
